MNXR205405: reaction in the MetaNetX namespace

Reaction: (S)-carnitine [side 1] + Eicosenoylcarnitine(7) [side 2] = (S)-carnitine [side 2] + Eicosenoylcarnitine(7) [side 1]
Mass and charge balanced. Transport between compartments.
Compounds:
- (S)-carnitine (MNXM1105736; chebi:11060), C7H15NO3, charge 0, SMILES C[N+](C)(C)C[C@@H](O)CC(=O)[O-]
- Eicosenoylcarnitine(7) (MNXM1560540; vmhM:M01776), C27H51NO4, charge 0, SMILES CCCCCCCCCCCCC=CCCCCCC(=O)OC(CC(=O)[O-])C[N+](C)(C)C

The same reaction in each source database:
- VMH HMR_2682: L-Carnitine [cytosol] + Eicosenoylcarnitine(7) [mitochondrion] => L-Carnitine [mitochondrion] + Eicosenoylcarnitine(7) [cytosol]
- VMH HMR_2843: L-Carnitine [cytosol] + Eicosenoylcarnitine(7) [endoplasmic reticulum] => L-Carnitine [endoplasmic reticulum] + Eicosenoylcarnitine(7) [cytosol]
